Organism: Homo sapiens
Location: Cytoplasm; Cytoplasm; cytoskeleton; cell cortex
General function: Involved in calcium ion binding
Specific function: Fodrin, which seems to be involved in secretion, interacts with calmodulin in a calcium-dependent manner and is thus candidate for the calcium-dependent movement of the cytoskeleton at the membrane
Domains: SH3_1 (PF00018), efhand (PF00036), efhand_Ca_insen (PF08726), Spectrin (PF00435)

Associated metabolites:
Calcium

Gene Ontology:
Function: ion binding; cation binding; metal ion binding; binding; calcium ion binding

References:
PMID 15489334, PMID 19608861, PMID 18669648, PMID 19690332, PMID 15302935, PMID 17081983, PMID 19413330, PMID 15164053, PMID 18083107, PMID 16959974, PMID 11971983, PMID 2307671, PMID 10625438, PMID 3691949, PMID 3038643, PMID 8993318, PMID 7607240, PMID 15328537, PMID 18048348, PMID 16945920

Protein: Spectrin alpha chain, brain (gene SPTAN1, UniProt Q13813, HMDBP08004, locus 9q34.11); also called Alpha-II spectrin, Fodrin alpha chain, Spectrin, non-erythroid alpha chain